Relations of Homo sapiens BEX5 in Comparative Toxicogenomics Database, through Pathway Commons
Pathway Commons computed the links between genes from records about chemicals. Many just mean that two genes share a chemical or a treatment in the cited papers.

BEX5 has its expression controlled by NOG [PMID 27188386].
BEX5 is affected by acrylamide [PMID 32763439]; aflatoxin B1 [PMID 20106945]; belinostat [PMID 26272509, 27188386]; benzo[a]pyrene [PMID 27901495]; butanal [PMID 26079696]; cyclosporin A [PMID 20106945]; dorsomorphin [PMID 27188386]; entinostat [PMID 26272509, 27188386]; lead(0) [PMID 28903495]; panobinostat [PMID 26272509, 27188386]; paracetamol [PMID 29067470]; sodium dodecyl sulfate [PMID 31734321]; valproic acid [PMID 19101580, 23179753, 24383497, 24935251, 25979313, 26272509 and 3 more]; vorinostat [PMID 27188386].